Pathway figure: Intrinsic, or mitochondrial, pathway (after Danial and Korsmeyer)
Paper: Apoptosis and colorectal cancer. A J M Watson. Gut. 2004 Nov;53(11):1701-1709. PMC1774275, Figure 2
Candidate Homo sapiens genes, from OCR of the figure and alias matching: BAD, BAX, BID, DIABLO

Caption: The intrinsic, or mitochondrial, pathway (after Danial and Korsmeyer). See text for details.
